Caption: Diagram depicting classes of nDNA-encoded genes and proteins that form the nDNA-mtDNA axis. Except the 13 proteins encoded in mtDNA, all mitochondrial localized proteins are nDNA-encoded and synthesized in the cytosol. These proteins are then transported into mitochondria through the operation of specialized protein-importing machinery and ultimately localize at various sites within mitochondria. The dotted-line rectangle indicates groups of nDNA-encoded proteins forming the nDNA-mtDNA axis governing transcription and translation of mtDNA-encoded genes. In the DCM model studied, activation of Hippo signaling pathway suppressed nDNA-encoded mitochondrial genes that further interferes with this axis exacerbating mitochondrial dysfunction.
Paper: Transcriptomic Analysis of Dysregulated Genes of the nDNA-mtDNA Axis in a Mouse Model of Dilated Cardiomyopathy. Mark Ziemann, et al. Front Genet. 2022;13:921610. PMC9214240, F8
Pathway figure: Transcriptomic Analysis of Dysregulated Genes of the nDNA-mtDNA Axis in a Mouse Model of Dilated Cardiomyopathy
